Regulog: Fnr - Bacillales
Species: Bacillales
Database: RegPrecise 3
Biological process: Anaerobic metabolism
Effector: Oxygen
Regulator family: CRP
Regulator type: Transcription factor
Regulation mode: activator
Genomes: Bacillus clausii KSM-K16 (1 genes); Oceanobacillus iheyensis HTE831 (1 genes); Bacillus subtilis subsp. subtilis str. 168 (10 genes); Bacillus cereus ATCC 14579 (2 genes); Geobacillus kaustophilus HTA426 (2 genes); Bacillus halodurans C-125 (6 genes); Bacillus licheniformis DSM 13 (13 genes); Bacillus pumilus SAFR-032 (2 genes); Paenibacillus sp. JDR-2 (1 genes); Bacillus amyloliquefaciens FZB42 (8 genes); Anoxybacillus flavithermus WK1 (1 genes)
Most common sites: TGTGAAATACTTCACA, TGTGAAATATTTCACA, TGTGAAGTATTGCACA, TGTGAATAATTTCACA, TGTGAAATACATCACT, TGTGACATAGTTCACA

Regulated gene orthologs, most conserved first:
- ldh (L-lactate dehydrogenase (EC 1.1.1.27)): 7 of 11 genomes (ABC2872, BSU03050, GK0475, BH3937, BLi00366, BPUM_0277, RBAM_003290)
- arfM (Anaerobic respiration and fermentation modulator): 4 of 11 genomes (BSU37290, BH0229, BLi02078, RBAM_034440)
- lctP (L-lactate permease): 4 of 11 genomes (BSU03060, BH3936, BLi00367, BPUM_0278)
- narK (Nitrate/nitrite transporter): 4 of 11 genomes (BSU37320, GK0766, BLi02081, RBAM_034470)
- fnr (Transcriptional regulator of anaerobic metabolism, FNR family): 4 of 11 genomes (BSU37310, BC2122, BLi02080, RBAM_034460)
- narG (Respiratory nitrate reductase alpha chain (EC 1.7.99.4)): 3 of 11 genomes (BSU37280, BLi02074, RBAM_034430)
- narH (Respiratory nitrate reductase beta chain (EC 1.7.99.4)): 3 of 11 genomes (BSU37270, BLi02073, RBAM_034420)
- narJ (Respiratory nitrate reductase delta chain (EC 1.7.99.4)): 3 of 11 genomes (BSU37260, BLi02072, RBAM_034410)
- narI (Respiratory nitrate reductase gamma chain (EC 1.7.99.4)): 3 of 11 genomes (BSU37250, BLi02071, RBAM_034400)
- ywcJ (Formate/nitrite family of transporters): 3 of 11 genomes (BSU38060, BLi04135, Aflv_1436)
- adh (NAD-dependent aldehyde dehydrogenase domain and Fe-dependent alcohol dehydrogense domain): 2 of 11 genomes (BC4365, BLi04290)
- BH0228 (Conserved hypothetical protein): 2 of 11 genomes (BH0228, BLi02075)
- coxA (Cytochrome c oxidase (B(O/a)3-type) chain II (EC 1.9.3.1)): 1 of 11 genomes (BH0740)
- coxB (Cytochrome c oxidase (B(O/a)3-type) chain I (EC 1.9.3.1)): 1 of 11 genomes (BH0739)
- ywiC (Putative integral inner membrane protein): 1 of 11 genomes (BLi02079)
- naoX (FAD-dependent pyridine nucleotide-disulphide oxidoreductase): 1 of 11 genomes (Pjdr2_2160)
